Pathway figure: Na+/H+ exchanger 1 has tumor suppressive activity and prognostic value in esophageal squamous cell carcinoma
Paper: Na+/H+ exchanger 1 has tumor suppressive activity and prognostic value in esophageal squamous cell carcinoma. Yosuke Ariyoshi, et al. Oncotarget. 2017 Jan 10;8(2):2209-2223. PMC5356793, Figure 4
Text mining of the figure suggests these Homo sapiens genes: CLDN19, SCAMP5, PLEKHB1, PI4KB, ACVR1, CLDN16, FSTL3, NAA38, STX8, ACVR2B, ABR, N4BP2L2, HPD, ACTL6B, SYCE3, HOOK1, SLC30A5, KIF20A, SYCE1, CINP, ZBTB7C, HES6, JADE1, STX19, RAI1, IFT38, TESC, ICA1

Caption: Top networks related to NHE1 knockdown according to the Ingenuity Pathway Analysis (Hematological Diseases, Hereditary Disorders and Metabolic Diseases).
